3-(3,5-dichlorophenyl)-2,4-thiazolidinedione
organism not stated, Comparative Toxicogenomics Database, MeSH C532666

Interactions in context:
- CYP3A4 protein results in increased susceptibility to 3-(3,5-dichlorophenyl)-2,4-thiazolidinedione (PMID 21964476)
- Dexamethasone promotes the reaction [CYP3A4 protein results in increased susceptibility to 3-(3,5-dichlorophenyl)-2,4-thiazolidinedione] (PMID 21964476)
- Ketoconazole inhibits the reaction [CYP3A4 protein results in increased susceptibility to 3-(3,5-dichlorophenyl)-2,4-thiazolidinedione] (PMID 21964476)
